Pathway figure: Metabolic changes are tied to neutrophil phenotype
Paper: Metabolic regulation of innate immune cell phenotypes during wound repair and regeneration. Ajoy Aloysius, et al. Curr Opin Immunol. ;68:72-82. PMC8650799, F2

Caption: In response to tissue damage, neutrophils perform diverse functions in the wound bed including phagocytosis, ROS production, cytokine release, NET formation (neutrophil extracellular trap) and apoptosis. Discrete metabolic changes are tied to these different functions. (1) Damage associated molecular patterns (DAMPs) released from cells (e.g., DNA, histones, HMGB1, N-formyl peptides, ATP, etc.), chemokines and lipid mediators act as powerful neutrophil chemoattractant. ATP released from mitochondria into the extracellular space activates purinergic signaling and mTOR which are required for neutrophil chemotaxis. mTOR signaling and extracellular Ca2+ influx downstream of purinergic signaling reinforce chemotaxis and lead to neutrophil activation. (2) Following activation, neutrophils rely heavily on glycolysis to meet their energy demands. (3) NADPH oxidase (NOX)-generated reactive oxygen species (ROS) are crucial for the phagocytic function of neutrophils. NOX uses excess NADPH produced via shunting of the glycolytic intermediate (Glucose-6-P) through the pentose phosphate pathway (PPP). Nucleotide synthesis through ribose-5-P is also activated in phagocytic neutrophils. (4) Neutrophil extracellular traps (NETs) and neutrophil death (NETosis) also rely on glycolytic by-products from the PPP to control inflammation and bacterial killing. (5) Rising intracellular levels of ROS and Ca2+ efflux signal to mitochondria which can disrupt the mitochondrial membrane potential (MMP). Disruption of MMP leads to release of cytochrome-c which activates caspases leading to apoptosis.
